# PhnF regulon

Organism: Psychromonas ingrahamii 37
Source: RegPrecise 3
Regulator type: Transcription factor
Regulation mode: repressor
Size: 13 genes in 1 operons
Method: comparative genomics reconstruction; positions are relative to the first gene's start codon

Regulated operons:
- phnF-phnD-phnC-phnE-phnG-phnH-phnI-phnJ-phnK-phnL-phnM-phnN-phnP. Site: ACATCTAGACAA at -17 (score 3.9). Genes: phnF (Ping_3696): Phosphonate utilization transcriptional regulator PhnF, GntR family; phnD (Ping_3695): Phosphonate ABC transporter phosphate-binding periplasmic component (TC 3.A.1.9.1); phnC (Ping_3694): Phosphonate ABC transporter ATP-binding protein (TC 3.A.1.9.1); phnE (Ping_3693): Phosphonate ABC transporter permease protein phnE (TC 3.A.1.9.1); phnG (Ping_3692): putative phosphonate utilization PhnG protein; phnH (Ping_3691): phosphonate metabolism protein phnH; phnI (Ping_3690): phosphonate metabolism PhnI protein; phnJ (Ping_3689): phosphonate metabolism PhnJ protein; phnK (Ping_3688): Phosphonates transport ATP-binding protein PhnK; phnL (Ping_3687): Phosphonates transport ATP-binding protein PhnL; phnM (Ping_3686): Metal-dependent hydrolase involved in phosphonate metabolism; phnN (Ping_3685): ATP-binding protein PhnN; Guanylate kinase (EC 2.7.4.8); phnP (Ping_3684): Metal-dependent hydrolases of the beta-lactamase superfamily I; PhnP protein.

Biological process: Phosphonate utilization
Regulator family: GntR/Others
Regulator locus tag: Ping_3696
Regulog: PhnF - Psychromonadaceae/Aeromonadales
